2,4-Dinitrotoluene + 3 NADPH + 3 H+ <=> 4-Amino-2-nitrotoluene + 3 NADP+ + 2 H2O
KEGG reaction R09242

Equation
2,4-Dinitrotoluene + 3 NADPH + 3 H+ <=> 4-Amino-2-nitrotoluene + 3 NADP+ + 2 H2O

Compounds
* H2O (C00001, H2O)
* NADPH (C00005, C21H30N7O17P3)
* NADP+ (C00006, C21H29N7O17P3)
* H+ (C00080, H)
* 2,4-Dinitrotoluene (C11006, C7H6N2O4)
* 4-Amino-2-nitrotoluene (C18320, C7H8N2O2)

Substrate-product pairs
* NADPH / NADP+ (RC00001)
* 2,4-Dinitrotoluene / 4-Amino-2-nitrotoluene (RC01333)

Pathways
* Nitrotoluene degradation (map00633)
* Microbial metabolism in diverse environments (map01120)

Enzymes
* (EC 1.7.1.-)

Comment
* NADPH nitroreductase
